LTP6, lipid-transfer protein 6 (Arabidopsis thaliana)

Lipid-related gene in the LIPID MAPS Proteome Database (LMP010662). Gene ID 820024. UniProt F4IXC6, Q9LDB4.

Synonyms: lipid transfer protein 6; LIPID TRANSFER PROTEIN 6; LTP6
Summary: Predicted to encode a PR (pathogenesis-related) protein. Belongs to the lipid transfer protein (PR-14) family with the following members: At2g38540/LTP1, At2g38530/LTP2, At5g59320/LTP3, At5g59310/LTP4, At3g51600/LTP5, At3g08770/LTP6, At2g15050/LTP7, At2g18370/LTP8, At2g15325/LTP9, At5g01870/LTP10, At4g33355/LTP11, At3g51590/LTP12, At5g44265/LTP13, At5g62065/LTP14, At4g08530/LTP15.
Function: Plant non-specific lipid-transfer proteins transfer phospholipids as well as galactolipids across membranes. May play a role in wax or cutin deposition in the cell walls of expanding epidermal cells and certain secretory tissues.
Similarity: Belongs to the plant LTP family.
GO function: lipid binding (IEA)
GO process: lipid transport (IEA)
Domains: Bifunctional inhibitor/plant lipid transfer protein/seed storage helical domain; Plant lipid transfer protein/Par allergen